# 4-Hydroxy-2,6-dimethylaniline
KEGG compound C16570
Also called: 3,5-Dimethyl-4-aminophenol

[Properties]
- Formula: C8H11NO
- Exact mass: 137.0841
- Mol weight: 137.18

[Reactions]
- 2,6-Dimethylaniline <=> 4-Hydroxy-2,6-dimethylaniline (R08301)

[Pathways]
- Drug metabolism - cytochrome P450 (map00982)

[Cross-references]
- CAS: 3096-70-6
- PubChem: 51090899
- ChEBI: 55545
- J-GLOBAL: J107.276E
